A compound

[Properties]
Formula: C13H11NO4
Exact mass: 245.0688
Mol weight: 245.2307

[Classification]
Phytochemical compounds > Alkaloids > Alkaloids derived from tryptophan and anthranilic acid > Quinoline alkaloids

Name of this compound: Haplopine
KEGG compound C10694
Also called: Heliparvifoline

[Cross-references]
CAS: 5876-17-5
PubChem: 12877
ChEBI: 5620
KNApSAcK: C00002172
3DMET: B04068
NIKKAJI: J13.625E
